MNXR159680: 3-beta-D-Galactosyl-1,2-diacylglycerol mono-beta-D-galactosyldiacyl glycerol beta-D-galactosyltransferase (n-C18 4)

Reaction: 2 1,2-Diacyl-3-beta-D-galactosyl-sn-glycerol (n-C18 4) = Digalactosyl-diacylglycerol(n-C18 4) + 1,2-Diacyl-sn-glycerol (dioctadec-6-9-12-15-tetraenoyl, n-C18 4)
Not balanced or not checked.
Compounds:
- 1,2-Diacyl-3-beta-D-galactosyl-sn-glycerol (n-C18 4) (MNXM146477; biggM:mgdg184_6_9_12_15)
- Digalactosyl-diacylglycerol(n-C18 4) (MNXM147095; biggM:dgdg184_6_9_12_15)
- 1,2-Diacyl-sn-glycerol (dioctadec-6-9-12-15-tetraenoyl, n-C18 4) (MNXM147344; biggM:12dgr184_6_9_12_15)

The same reaction in each source database:
- BiGG MGT184_6_9_12_15 (3-beta-D-Galactosyl-1,2-diacylglycerol mono-beta-D-galactosyldiacyl glycerol beta-D-galactosyltransferase (n-C18 4)): Digalactosyl-diacylglycerol(n-C18 4) + 1,2-Diacyl-sn-glycerol (dioctadec-6-9-12-15-tetraenoyl, n-C18 4) = 2 1,2-Diacyl-3-beta-D-galactosyl-sn-glycerol (n-C18 4)
